MNXR206337: reaction in the MetaNetX namespace

Reaction: Phosphatidylglycerol (MNXM1564065) + phosphate (MNXM9) = Phosphatidyl Glycerol Phosphate (MNXM1564066) + H2O (WATER)
Mass and charge balanced.
Compounds:
- Phosphatidylglycerol (MNXM1564065; vmhM:pglyc_hs), C8H12O10P*2, charge -1, SMILES [*]C(=O)OCC(COP(=O)([O-])OCC(O)CO)OC([*])=O
- phosphate (MNXM9; chebi:43474), HO4P, charge -2, SMILES [H]OP(=O)([O-])[O-]
- Phosphatidyl Glycerol Phosphate (MNXM1564066; vmhM:pgp_hs), C8H11O13P2*2, charge -3, SMILES [*]C(=O)OCC(COP(=O)([O-])OCC(O)COP(=O)([O-])[O-])OC([*])=O
- H2O (WATER; mnx:WATER), H2O, charge 0, SMILES [H]O[H]

The same reaction in each source database:
- VMH PGPP_hs: Water + Phosphatidyl Glycerol Phosphate => hydrogenphosphate + Phosphatidylglycerol
- VMH PGPP_hsc: Water + Phosphatidyl Glycerol Phosphate => hydrogenphosphate + Phosphatidylglycerol
